Curated chemical-gene interactions, Comparative Toxicogenomics Database
Organism: Rattus norvegicus

The compound results in decreased expression of protein:
- Cyp11a1, Star (PMID 12742521)
- Prl (PMID 15046398)

The compound results in increased expression of protein:
- ABCB1 (PMID 9111066)
- Bax (PMID 15046398)

The compound results in increased expression of mRNA:
- Abcb1b (PMID 9111066)
- Akr1c3 (PMID 21427058)

The compound results in decreased expression of mRNA:
- Drd2 (PMID 15781964)
- Drd3 (PMID 17000468)

The compound results in increased activity of promoter:
- Abcb1b (PMID 9111066)

The compound results in decreased expression of protein alternative form:
- Pomc (PMID 6274577)

The compound affects the localization of protein:
- Prkcd (PMID 19595700)

The compound results in decreased secretion of protein:
- Prl (PMID 11685661)

Interactions in context:
- Clozapine inhibits the reaction [the compound results in increased expression of ABCB1 protein] (PMID 9111066)
- Spiperone inhibits the reaction [the compound results in increased expression of ABCB1 protein] (PMID 9111066)
- Clozapine inhibits the reaction [the compound results in increased activity of ABCB1B promoter] (PMID 9111066)
- eticlopride inhibits the reaction [the compound results in increased activity of ABCB1B promoter] (PMID 9111066)
- Pertussis Toxin inhibits the reaction [the compound results in increased activity of ABCB1B promoter] (PMID 9111066)
- Spiperone inhibits the reaction [the compound results in increased activity of ABCB1B promoter] (PMID 9111066)
- methyl cellosolve inhibits the reaction [the compound results in increased expression of AKR1C3 mRNA] (PMID 21427058)
- [the compound co-treated with Octreotide] results in increased expression of BAX protein (PMID 15046398)
- the compound inhibits the reaction [methyl cellosolve results in increased expression of CYP11A1 mRNA] (PMID 21427058)
- the compound binds to and results in increased activity of DRD2 mRNA (PMID 1534540)
- the compound promotes the reaction [Clozapine results in decreased expression of DRD2 mRNA] (PMID 15781964)
- DRD2 protein affects the susceptibility to the compound (PMID 8103596)
- [1-Methyl-4-phenylpyridinium co-treated with the compound] results in decreased expression of DRD3 mRNA (PMID 17000468)
- the compound promotes the reaction [Estrogens results in increased phosphorylation of and affects the localization of MAPK1 protein] (PMID 19595700)
- the compound promotes the reaction [Estrogens results in increased phosphorylation of and affects the localization of MAPK3 protein] (PMID 19595700)
- the compound affects the reaction [methyl cellosolve results in increased expression of NR5A2 mRNA] (PMID 21427058)
- [the compound co-treated with vasoactive intestinal peptide, 4-chloro-Phe(6)-Leu(17)-] inhibits the reaction [Diethylstilbestrol results in increased expression of PCNA protein] (PMID 15677882)
- the compound inhibits the reaction [Diethylstilbestrol results in increased expression of PCNA protein] (PMID 15677882)
- the compound inhibits the reaction [POMC protein results in decreased secretion of Corticosterone] (PMID 12742521)
- the compound promotes the reaction [Estrogens results in increased expression of and results in increased cleavage of PRKCD protein] (PMID 19595700)
- the compound inhibits the reaction [Amisulpride results in increased secretion of PRL protein] (PMID 12106810)
- the compound inhibits the reaction [Diethylstilbestrol results in increased expression of PRL mRNA] (PMID 3625096)
- the compound inhibits the reaction [Diethylstilbestrol results in increased expression of PRL protein] (PMID 15677882, 3208992, 3625096)
- the compound inhibits the reaction [Diethylstilbestrol results in increased secretion of PRL protein] (PMID 3208992)
- the compound inhibits the reaction [Estradiol results in increased expression of PRL protein] (PMID 6477585)
- the compound inhibits the reaction [methyl cellosolve results in increased expression of PRL protein] (PMID 21427058)
- the compound inhibits the reaction [Olanzapine results in increased expression of PRL protein] (PMID 38437955)
- Estradiol inhibits the reaction [the compound results in decreased secretion of PRL protein] (PMID 12824819)
- Ethanol inhibits the reaction [the compound results in decreased secretion of PRL protein] (PMID 12824819)
- Haloperidol inhibits the reaction [the compound results in decreased secretion of PRL protein] (PMID 7670571)
- Sulpiride inhibits the reaction [the compound results in decreased secretion of PRL protein] (PMID 7670571)
- the compound inhibits the reaction [methyl cellosolve results in increased expression of SCARB1 mRNA] (PMID 21427058)
- the compound inhibits the reaction [Estradiol results in increased expression of TGFA mRNA] (PMID 1534540)
- [the compound co-treated with vasoactive intestinal peptide, 4-chloro-Phe(6)-Leu(17)-] inhibits the reaction [Diethylstilbestrol results in increased expression of TGFB1 protein] (PMID 15677882)
- the compound inhibits the reaction [Diethylstilbestrol results in decreased expression of TGFB1 protein] (PMID 15677882)
- the compound inhibits the reaction [Lipopolysaccharides results in increased expression of TNF protein] (PMID 11752888)
- [the compound co-treated with vasoactive intestinal peptide, 4-chloro-Phe(6)-Leu(17)-] inhibits the reaction [Diethylstilbestrol results in increased expression of VEGFA protein] (PMID 15677882)
- the compound inhibits the reaction [Diethylstilbestrol results in decreased expression of VEGFA protein] (PMID 15677882)
- [the compound co-treated with vasoactive intestinal peptide, 4-chloro-Phe(6)-Leu(17)-] inhibits the reaction [Diethylstilbestrol results in increased expression of VIP protein] (PMID 15677882)
- the compound inhibits the reaction [Diethylstilbestrol results in increased expression of VIP mRNA] (PMID 15677882)
- the compound inhibits the reaction [Diethylstilbestrol results in increased expression of VIP protein] (PMID 15677882)

Effects on cell and tissue processes:
- 4-(4-fluorophenyl)-2-(4-hydroxyphenyl)-5-(4-pyridyl)imidazole inhibits the reaction [the compound results in increased apoptotic process], in Pituitary Gland, Cell Line, Tumor (PMID 10819748)
- the compound inhibits the reaction [Haloperidol results in increased apoptotic process], in Cerebral Cortex, Neurons, Cells, Cultured (PMID 15168214)
- the compound results in increased apoptotic process, in Pituitary Gland, Cell Line, Tumor (PMID 10819748)
- EGF protein inhibits the reaction [the compound results in increased apoptotic process], in Pituitary Gland, Cell Line, Tumor (PMID 10819748)
- SB 203580 inhibits the reaction [the compound results in increased apoptotic process], in Pituitary Gland, Cell Line, Tumor (PMID 10819748)
- TRH protein inhibits the reaction [the compound results in increased apoptotic process], in Pituitary Gland, Cell Line, Tumor (PMID 10819748)
- the compound results in increased cell death, in Lactotrophs (PMID 12747936)
- the compound inhibits the reaction [Olanzapine results in increased mammary gland development], in Mammary Glands, Animal (PMID 38437955)
- the compound results in decreased membrane lipid catabolic process, in Corpus Striatum (PMID 15684763)
- the compound results in decreased membrane lipid catabolic process, in Substantia Nigra (PMID 15684763)
- the compound results in decreased regulation of blood pressure, in Blood Vessels (PMID 6274577)
- the compound results in decreased response to oxidative stress, in Substantia Nigra (PMID 15684763)
- the compound results in decreased response to oxidative stress, in Corpus Striatum (PMID 15684763)

Compound: Bromocriptine (MeSH D001971)
